Pathway figure: A nuclear SIRT1 mechanism for delaying NAD-ATP depletion through inhibition of PARP-1 is presented
Paper: The Importance of NAD in Multiple Sclerosis. W. Todd Penberthy, et al. Curr Pharm Des. ;15(1):64-99. PMC2651433, F2
Text mining of the figure suggests these Homo sapiens genes: NMNAT1, SIRT1, NAMPT

Caption: A nuclear SIRT1 mechanism for delaying NAD-ATP depletion through inhibition of PARP-1 is presented. The NAD salvage pathway uses nicotinamide (NAM) as a substrate. NAMPT1 converts nicotinamide (NAM) to nicotinamide mononucleotide (NMN) which via nicotinamide adenylyl-transferase (NMNAT) gets converted to NAD. Both of these processes require ATP. Reactive oxygen/nitrogen species (R(O/N)S) causing DNA damage causes activation of PARP-1, which leads to NAD depletion as NAD is used as a substrate in the polymerization reaction. The salvage pathway is simultaneously activated by (R(O/N)S), which leads to a futile NAD-recycling process that ultimately depletes ATP. Similar lesser characterized ATP depleting pathways are predicted specifically in axonal cytosol and mitochondria where NMNAT2 and NMNAT3 enzymes have been colocalized respectively with Sirtuin and PARP family members. R(O/N)S cause damage to DNA, which activates PARP-1 leading to NAD depletion through use of NAD as a substrate to generate poly(ADP)ribose, PAR (1). Nicotinamide (NAM) is used by nicotinamide phosphoribosyltransferase (NAMPT) to make nicotinamide mononucleotide (NMN). This is then converted to NAD via nicotinamide nucleotide adenylyltransferase 1 (NMNAT1), part of the genomic triplication responsible for the slow Wallerian degeneration mouse (Wlds) phenotype. The NAD salvage pathway repeatedly uses ATP to replenish NAD (2). The NAD-dependent mitochondrial deacetylase, SIRT3, functions as a master regulator of ATP levels. Under ischemic conditions NAD is required to maintain production of ATP from anaerobic glycolysis. The increased salvage pathway efficiency of the Wlds mouse is probably able to provide NAD to maintain ATP generation by anaerobic glycolysis during oxidative stress (3). Otherwise ATP can be supplied via oxidative phosphorylation (4). The futile cycle continues until PAR formation triggers AIF-dependent apoptosis or ATP stores are so depleted that necrosis happens (5). PARP-1 activity can be inhibited directly (e.g. minocycline and PJ-34 are nanomolar affinity inhibitors) or indirectly through activation of SIRT-1 (e.g. resveratrol; 6). Either PARP-1 inhibitory approach can significantly delay NAD and ATP depletion similar to the Wlds mouse. Alternatively pharmacological administration of NAD or precursors can help prevent deficiencies. All of the pharmacological approaches described here have been shown to ameliorate EAE pathogenesis in published reports. Neurons are particularly susceptible to depletion of NAD owing to their apparent lack of a fully functional salvage pathway (see text).
